Pathway figure: Mfn2 Regulates High Glucose-Induced MAMs Dysfunction and Apoptosis in Podocytes via PERK Pathway
Paper: Mfn2 Regulates High Glucose-Induced MAMs Dysfunction and Apoptosis in Podocytes via PERK Pathway. Yun Cao, et al. Front Cell Dev Biol. 2021;9:769213. PMC8721005, F8
Text mining of the figure suggests these Homo sapiens genes: MFN2, ELF2, ATF4

Caption: A schematic summary of the effects of Mfn2-PERK signaling pathway on podocyte injury and apoptosis caused by HG-induced MAMs and mitochondrial dysfunction.
